Curated chemical-gene interactions, Comparative Toxicogenomics Database
Organism: Platichthys flesus

The compound results in increased expression of mRNA:
- AGXT, ANXA11B, AP3S1, ATAD1, BHMT, BTF3, CFI, CHMP1B, CLDN15, CLEC10A, CLTC, COMTD1, COX6C, CSTB, CTH, CUTA, CYP3A4, DAZAP2, DPP3, DYNLT3, EEF1B2, F2, GCH1, GPX3, HDAC1, HIGD1A, HLA-DRB5, HNMT, HS90B, HSP7C, ID2, LAMTOR5, MKNK2, NDUFA5, NDUFS3, NUDC, PABPC1, PITPNB, PSMA3, PSMB1, PSMD12, RPL29, RPS15A, RPS16, RPS23, RPS27, SDC2, SELENBP1, SEPHS2, SETDB1, SSR4, SYT15, TYMP, UBA52, UBC, UBE2IA, VTNB (PMID 18804290)

The compound results in decreased expression of mRNA:
- ACTB, APOA1, APOC2, ARPC4, CDKN2AIP, CFB, CTSV, DDX27, HAMP, HBA1, HBZ, IL25, LECT2, PEX11B, PFDN1, PIGN, PPA2, PSMA4, SRSF3, TCN2, TIMM21, TRIM16, VPS45 (PMID 18804290)

Compound: Hexachlorocyclohexane (MeSH D001556)
